NCE102 (SGD:S000006353)
GO-CAM causal activity model. Organism: Saccharomyces cerevisiae S288C.

Annotated activities:
- NCE102 acts in eisosome assembly [PMID 19564405]
- NCE102 acts in plasma membrane organization [PMID 19564405]
- NCE102 has no recorded molecular function [GO_REF:0000015]
- NCE102 acts causally upstream of or within eisosome assembly (happens during cell quiescence) [PMID 38096056]
- NCE102 acts in regulation of fungal-type cell wall organization [PMID 27033517]
- NCE102 acts in protein localization to plasma membrane [PMID 20581291]
- NCE102 acts in regulation of phospholipid translocation [PMID 27033517]
- NCE102 acts in protein secretion [PMID 8655575]
- NCE102 acts in negative regulation of protein phosphorylation [PMID 19564405]
Other statements:
- NCE102 (located in cell periphery) [PMID 26928762]
- NCE102 (located in cellular bud membrane) [PMID 19064668]
- NCE102 (located in cytoplasm) [PMID 11914276]
- NCE102 (located in endoplasmic reticulum) [PMID 11914276]
- NCE102 (located in mating projection membrane) [PMID 19064668]
- NCE102 (located in membrane) [PMID 8655575]
- NCE102 (located in mitochondrion) [PMID 24769239]
- NCE102 (located in plasma membrane) [PMID 16622836]